Towards Anatomic Scale Agent-Based Modeling with a Massively Parallel Spatially Explicit General-Purpose Model of Enteric Tissue (SEGMEnT_HPC)
Towards Anatomic Scale Agent-Based Modeling with a Massively Parallel Spatially Explicit General-Purpose Model of Enteric Tissue (SEGMEnT_HPC). Robert Chase Cockrell, et al. PLoS One. 2015;10(3):e0122192. PMC4373890, Fig 2

Morphogen signaling pathway components are shaded in blue; inflammatory signaling components are shaded in orange. Stimulation/production relationships are depicted by green connectors; inhibitory relationships are seen as red connectors. The signaling network comprises the Wingless-related integration site (Wnt), Bone Morphogenetic Protein (BMP), Phosphotase and tensin homolog/phosphoinositide 3-kinase (PTEN/PI3K), Sonic Hedgehog Homolog (Hh), Tumor Necrosis Factor (TNF)-α, Interferon (IFN)-γ, RIP Kinase, nuclear factor kappa-light-chain-enhancer of activated B cells (NF-κB), Janus Kinase (JAK), Signal transducer and activator of transcription 3 (Stat3), and reactive oxygen species (ROSs), and Interleukin (IL) 6,10,13, and 15 signaling pathways.

Automatic matches of the figure's words to Homo sapiens gene names (unchecked): TLR4, SMAD3, PTEN, STAT3, DKK1, CTNNB1
